Gallbladder disease
KEGG disease H01213
Category: Digestive system disease

Gallbladder disease is one of the most common digestive disorders. Cholecystitis is an inflammation of the gallbladder wall, that is almost always associated with cholelithiasis, or gallstones. Cholecystitis and cholelithiasis appear to be caused by the actions of several genes and environment working together. It has been reported that an ABCB4 mutation which causes a deficiency in biliary phosphatidylcholine secretion is associated with gallstones. Recently, several common DNA polymorphisms in the ABCG8 gene were discovered that are associated with gallstone disease.

[Genes]
* (GBD1) ABCB4 (ATP binding cassette subfamily B member 4)
* (GBD4) ABCG8 (ATP binding cassette subfamily G member 8)

[Pathways]
* ABC transporters (hsa02010)
* Fat digestion and absorption (hsa04975)
* Bile secretion (hsa04976)
* Cholesterol metabolism (hsa04979)

[Drugs]
* Chenodiol

[Subgroups]
* Cholecystitis
* Cholelithiasis

[Classification]
* Human diseases in ICD-11 classification > 13 Diseases of the digestive system > Diseases of gallbladder or biliary tract > DC11  Cholelithiasis
* Human diseases in ICD-11 classification > 13 Diseases of the digestive system > Diseases of gallbladder or biliary tract > DC12  Cholecystitis

[Cross-references]
* ICD-11: DC11 DC12
* MeSH: D005705
* OMIM: 600803 611465

[References]
* vanBerge-Henegouwen GP et al. Relevance of hereditary defects in lipid transport proteins for the pathogenesis of cholesterol gallstone disease. Scand J Gastroenterol Suppl 60-9 (2004) doi:10.1080/00855920410011022
* Siddapuram SP et al. Hepatic cholesterol transporter ABCG8 polymorphisms in gallstone disease in an Indian population. J Gastroenterol Hepatol 25:1093-8 (2010) doi:10.1111/j.1440-1746.2010.06309.x
* Rosmorduc O and Poupon R. Low phospholipid associated cholelithiasis: association with mutation in the MDR3/ABCB4 gene. Orphanet J Rare Dis 2:29 (2007) doi:10.1186/1750-1172-2-29
* Gaby AR. Nutritional approaches to prevention and treatment of gallstones. Altern Med Rev 14:258-67 (2009)
